COL4A5 (collagen, type IV, alpha 5)
Signalling relations curated in SPIKE. Organism: Homo sapiens.

Member of: Collagen-IV (family)
Interacts with: MATN2 (IP) [PMID 16713569]; RNF10 (IP) [PMID 16169070]; FBLN2 (IP) [PMID 16713569]